Pathway figure: CCM of Brucella
Paper: Metabolic map of Brucellosis: From acute and chronic phase adaptation to targeted nanodrug design. Lan Yu, et al. Mater Today Bio. 2026 Feb;36(NA). PMC12809129, F2

Caption: CCM of Brucella. Brucella lacks classical glycolysis (center) and instead utilizes the pentose phosphate pathway (left), gluconeogenesis (center, purple), and fatty acid β-oxidation feeding the TCA cycle (right, green). Glycerol and erythritol (center) serve as key carbon sources, while succinate and malate act as central intermediates. Host macrophages (lower right) undergo a Warburg-like shift, generating lactate that further supports bacterial metabolism. (For interpretation of the references to colour in this figure legend, the reader is referred to the Web version of this article.)
